SSEA3 (cpd36161) in ModelSEED biochemistry

formula C51H89N2O28R, charge 0; SMILES *C(=O)N[C@@H](CO[C@@H]1O[C@H](CO)[C@@H](O[C@@H]2O[C@H](CO)[C@H](O[C@H]3O[C@H](CO)[C@H](O)[C@H](O[C@@H]4O[C@H](CO)[C@H](O)[C@H](O[C@@H]5O[C@H](CO)[C@H](O)[C@H](O)[C@H]5O)[C@H]4NC(C)=O)[C@H]3O)[C@H](O)[C@H]2O)[C@H](O)[C@H]1O)[C@H](O)/C=C/CCCCCCCCCCCCC

Synonyms: IV3GalGbOse4Cer; an beta-D-galactosyl-(1->3)-N-acetyl-beta-D-galactosaminyl-(1,3)-alpha-D-galactosyl-(1,4)-beta-D-galactosyl-(1,4)-beta-D-glucosylceramide

MetaCyc SSEA3

Formed in:
- Globoside + UDP-D-galactopyranose <=> UDP + H+ + SSEA3 (rxn47794)
Consumed in:
- GDP-beta-L-fucose + SSEA3 <=> GDP + H+ + Globo-H (rxn41864)
- CMP-N-acetylneuraminate + SSEA3 <=> CMP + H+ + SSEA4 (rxn46852)